1,2,4-trichlorobenzene
Homo sapiens, Comparative Toxicogenomics Database, MeSH C009947

Interactions in context:
- CYP1A1 protein results in increased oxidation of 1,2,4-trichlorobenzene (PMID 7747284)
- CYP1A2 protein results in increased oxidation of 1,2,4-trichlorobenzene (PMID 7747284)
- CYP2E1 protein results in increased metabolism of 1,2,4-trichlorobenzene (PMID 7747284)
- CYP2E1 protein results in increased oxidation of 1,2,4-trichlorobenzene (PMID 7747284)
